Autoantibody-mediated impairment of neuromuscular transmission in myasthenia gravis
Neuroinflammation: a critical bridge linking peripheral pathology and age-related degeneration in myasthenia gravis. Fan-yu Liu, et al. Front Med (Lausanne). 2026 May 01;13(NA). PMC13175833, F1

Schematic representation of autoantibody-mediated impairment of neuromuscular transmission in myasthenia gravis. (A) Normal neuromuscular junction transmission: upon arrival of a nerve impulse at the motor nerve terminal, voltage-gated calcium channels open, triggering calcium influx that promotes fusion of acetylcholine (ACh)-containing synaptic vesicles with the presynaptic membrane. ACh is subsequently released into the synaptic cleft via exocytosis and binds to nicotinic acetylcholine receptors (AChRs) densely clustered on the postsynaptic membrane. This binding initiates the generation of endplate potentials (EPPs); when the EPP amplitude reaches threshold, it triggers an action potential in the muscle fiber, culminating in muscle contraction. Released ACh is rapidly hydrolyzed by acetylcholinesterase (AChE) localized in the synaptic cleft, ensuring precise temporal control of neuromuscular transmission. (B) Autoimmune attack in myasthenia gravis: (1) Initiation of autoimmune response: within lymphoid organs, particularly the thymus, autoreactive CD4+ T cells undergo aberrant activation and provide cognate help to B cells, promoting their differentiation into antibody-secreting plasma cells. These plasma cells produce pathogenic autoantibodies directed against neuromuscular junction (NMJ) components, predominantly AChRs, but also muscle-specific kinase (MuSK), lipoprotein receptor-related protein 4 (LRP4), and other postsynaptic proteins. (2) Antibody-mediated pathological mechanisms: (i) Functional blockade: anti-AChR antibodies competitively inhibit ACh binding to its receptor by occupying or sterically hindering the ligand-binding site, thereby reducing the efficiency of neuromuscular transmission. Anti-MuSK antibodies disrupt the agrin-LRP4-MuSK signaling pathway, which is essential for AChR clustering and maintenance at the postsynaptic membrane, leading to dispersal and reduced density of AChRs. (ii) Complement-mediated cytotoxicity: binding of IgG autoantibodies (particularly IgG1 and IgG3 subclasses) to AChRs activates the classical complement cascade, culminating in formation of the membrane attack complex (MAC, C5b-9). MAC insertion into the postsynaptic membrane causes focal lysis, structural disintegration of junctional folds, and accelerated internalization and degradation of AChRs. (iii) Antibody-dependent cell-mediated cytotoxicity (ADCC): Natural killer (NK) cells and other effector cells recognize the Fc portion of receptor-bound antibodies via Fc receptors, triggering release of cytotoxic granules containing perforin and granzymes. This process induces localized destruction of the postsynaptic membrane and shedding of AChR-containing membrane fragments. (iv) Structural and functional disruption of the postsynaptic membrane: the convergence of these pathological mechanisms results in a dramatic reduction in functional AChR density (often >70% loss), simplification and fragmentation of postsynaptic junctional folds, and compromised safety margin of neuromuscular transmission. Consequently, the diminished population of available AChRs cannot generate EPPs of sufficient amplitude to reliably reach the threshold for action potential initiation in muscle fibers. This transmission failure manifests clinically as muscle weakness, abnormal fatigability upon repetitive stimulation, and the characteristic fluctuating symptomatology of myasthenia gravis. Created with Figdraw (www.figdraw.com)

Candidate Homo sapiens genes, from OCR of the figure and alias matching: APC, LRP4, MUSK
